# macrocin O-methyltransferase
KEGG ortholog K15996
Symbol: tylF
EC: 2.1.1.101

Reactions catalysed
S-Adenosyl-L-methionine + Macrocin <=> S-Adenosyl-L-homocysteine + Tylosin (R02858)

Pathways
Biosynthesis of 12-, 14- and 16-membered macrolides (map00522)
Metabolic pathways (map01100)
Biosynthesis of secondary metabolites (map01110)

Modules
Tylosin biosynthesis, methylmalonyl-CoA + malonyl-CoA => tylactone => tylosin (M00773)

Functional classification
KEGG Orthology (KO) > Brite Hierarchies > Protein families: metabolism > Polyketide biosynthesis proteins
Enzymes > 2. Transferases > 2.1  Transferring one-carbon groups > 2.1.1  Methyltransferases > 2.1.1.101  macrocin O-methyltransferase
Polyketide biosynthesis proteins > Polyketide tailoring proteins > Methylase

Cross-references
GO: 0030769

References
Fouces R et al. The tylosin biosynthetic cluster from Streptomyces fradiae: genetic organization of the left region. Microbiology 145 ( Pt 4):855-68 (1999) doi:10.1099/13500872-145-4-855
Kreuzman AJ et al. Two distinctive O-methyltransferases catalyzing penultimate and terminal reactions of macrolide antibiotic (tylosin) biosynthesis. Substrate specificity, enzyme inhibition, and kinetic mechanism. J Biol Chem 263:15626-33 (1988) PMID:3170602
